Type: antibody, approved drug

Targets:
- epidermal growth factor receptor [EGFR] (antibody, binding, selective; pKd 8.9; human; PMID 26260789)
- MET proto-oncogene, receptor tyrosine kinase [MET] (antibody, binding, selective; pKd 10.4; human; PMID 26260789)

Ligand: amivantamab